Organism: Homo sapiens
Source: miRTarBase
Content: experimentally tested microRNA to target interactions; genes are those of the organism named

Weak evidence from HITS-CLIP, PMID 19536157 (8):
LOXL2, PNKD, ZNF394, TP53INP2, KBTBD11, BAG2, CCDC59, RGS6

Weak evidence from HITS-CLIP, PMID 21572407 (1):
- DYNC2LI1 (dynein cytoplasmic 2 light intermediate chain 1)

Weak evidence from HITS-CLIP, PMID 22927820 (1):
- PKD1 (polycystin 1, transient receptor potential channel interacting)

Weak evidence from HITS-CLIP, PMID 23313552 (12):
ALG14 DBR1 IHO1 LDLR LNPEP NDST1 RPS24 RUNX1 SOS1 SRPRA TOPBP1 ZNF329

Weak evidence from HITS-CLIP, PMID 23824327 (38):
RILPL1, R3HDM2, ADAMTS5, SERPING1, HINT1, KREMEN1, SPINDOC, WDR55, PRRG4, DARS1, TMEM192, NR2F2, SLC6A17, MOB3A, IMP4, KIN, YWHAZ, ZYG11B, S1PR2, COX18, EMC3, TIMM10, C17orf75, RBBP4, CYP20A1,
ATP5F1A, MAPKAPK5, POLR1B, SSR1, MPRIP, MYO1F, TNFSF15, SLC26A2, TMEM120B, OR7D2, CCR4, ZNF562, POPDC2

Weak evidence from HITS-CLIP, PMID 24906430 (1):
PDE3A

Weak evidence from HITS-CLIP, PMID 27418678 (1):
- MPI (mannose phosphate isomerase)

Weak evidence from PAR-CLIP, PMID 20371350 (11):
HNRNPF, SERTAD2, H3-5, RO60, USP25, ABHD17C, SDE2, EIF2S2, SP1, PAIP2, CNNM4

Weak evidence from PAR-CLIP, PMID 21572407 (15):
- PCTP (phosphatidylcholine transfer protein)
- LIFR (LIF receptor subunit alpha)
- VPS4B (vacuolar protein sorting 4 homolog B)
- EIF5A2 (eukaryotic translation initiation factor 5A2)
- ADORA2B (adenosine A2b receptor)
- TPPP (tubulin polymerization promoting protein)
- BCL2L15 (BCL2 like 15)
- NR1D2 (nuclear receptor subfamily 1 group D member 2)
- RGPD4 (RANBP2 like and GRIP domain containing 4)
- TSPAN13 (tetraspanin 13)
- UGCG (UDP-glucose ceramide glucosyltransferase)
- HOXB3 (homeobox B3)
- CCNK (cyclin K)
- EN2 (engrailed homeobox 2)
- SLC39A7 (solute carrier family 39 member 7)

Weak evidence from PAR-CLIP, PMID 22012620 (14):
CD2AP, DDAH1, GPATCH11, HAL, KRTAP13-2, MBL2, METTL8, PROX2, RNF152, SLC1A4, TIGD2, TLNRD1, TOMM40L, ZFHX3

Weak evidence from PAR-CLIP, PMID 22100165 (2):
CDH6, TMEM167A

Weak evidence from PAR-CLIP, PMID 22291592 (1):
ZBTB20

Weak evidence from PAR-CLIP, PMID 23446348 (10):
AP3S2, ARPIN-AP3S2, EIF5, FBXO6, FZD9, HOXA10, NCAPD2, PPP1R14C, TMBIM6, TXNIP

Weak evidence from PAR-CLIP, PMID 23592263 (89):
- NDUFC2-KCTD14 (NDUFC2-KCTD14 readthrough)
- DYNLL2 (dynein light chain LC8-type 2)
- TGOLN2 (trans-golgi network protein 2)
- PDIA5 (protein disulfide isomerase family A member 5)
- STARD7 (StAR related lipid transfer domain containing 7)
- RAP1B (RAP1B, member of RAS oncogene family)
- USP46 (ubiquitin specific peptidase 46)
- AKIRIN1 (akirin 1)
- TGFBR3 (transforming growth factor beta receptor 3)
- DDX6 (DEAD-box helicase 6)
- AKR7A2 (aldo-keto reductase family 7 member A2)
- TMTC3 (transmembrane O-mannosyltransferase targeting cadherins 3)
- MKNK2 (MAPK interacting serine/threonine kinase 2)
- ITCH (itchy E3 ubiquitin protein ligase)
- LSM1 (LSM1 homolog, mRNA degradation associated)
- SNRNP27 (small nuclear ribonucleoprotein U4/U6.U5 subunit 27)
- GOLGA8B (golgin A8 family member B)
- FAM217B (family with sequence similarity 217 member B)
- NAA50 (N-alpha-acetyltransferase 50, NatE catalytic subunit)
- TGFBR1 (transforming growth factor beta receptor 1)
- SETD3 (SET domain containing 3, actin N3(tau)-histidine methyltransferase)
- GBA1 (glucosylceramidase beta 1)
- DYRK3 (dual specificity tyrosine phosphorylation regulated kinase 3)
- KAT7 (lysine acetyltransferase 7)
- ZFP36L1 (ZFP36 like 1 zinc finger CCCH-type)
- CABLES1 (Cdk5 and Abl enzyme substrate 1)
- TAOK1 (TAO kinase 1)
- LIN54 (lin-54 DREAM MuvB core complex component)
- NUS1 (NUS1 dehydrodolichyl diphosphate synthase subunit)
- FBLN5 (fibulin 5)
- CANX (calnexin)
- ZFP1 (ZFP1 zinc finger protein)
- DAZAP2 (DAZ associated protein 2)
- WDCP (WD repeat and coiled coil containing)
- TNPO1 (transportin 1)
- KIAA1191 (KIAA1191)
- HMGA1 (high mobility group AT-hook 1)
- GPAM (glycerol-3-phosphate acyltransferase, mitochondrial)
- BEX3 (brain expressed X-linked 3)
- LYSMD3 (LysM domain containing 3)
- TMED5 (transmembrane p24 trafficking protein 5)
- ZNF148 (zinc finger protein 148)
- ZNF385A (zinc finger protein 385A)
- JMY (junction mediating and regulatory protein, p53 cofactor)
- TSEN54 (tRNA splicing endonuclease subunit 54)
- PDHX (pyruvate dehydrogenase complex component X)
- WASL (WASP like actin nucleation promoting factor)
- PSPC1 (paraspeckle component 1)
- LONRF1 (LON peptidase N-terminal domain and ring finger 1)
- DGS2 (DiGeorge syndrome/velocardiofacial syndrome complex 2)
- ELL2 (elongation factor for RNA polymerase II 2)
- APPBP2 (amyloid beta precursor protein binding protein 2)
- MRPS27 (mitochondrial ribosomal protein S27)
- SUZ12 (SUZ12 polycomb repressive complex 2 subunit)
- TAGLN2 (transgelin 2)
- ZNF800 (zinc finger protein 800)
- SRSF1 (serine and arginine rich splicing factor 1)
- ANKRD40 (ankyrin repeat domain 40)
- RREB1 (ras responsive element binding protein 1)
- ILK (integrin linked kinase)
- WRN (WRN RecQ like helicase)
- TCIM (transcriptional and immune response regulator)
- MKLN1 (muskelin 1)
- TMEM91 (transmembrane protein 91)
- SGPL1 (sphingosine-1-phosphate lyase 1)
- HMOX1 (heme oxygenase 1)
- AP3D1 (adaptor related protein complex 3 subunit delta 1)
- TBC1D2B (TBC1 domain family member 2B)
- PPIF (peptidylprolyl isomerase F)
- APEX1 (apurinic/apyrimidinic endodeoxyribonuclease 1)
- ITSN2 (intersectin 2)
- DCAF7 (DDB1 and CUL4 associated factor 7)
- NLN (neurolysin)
- PEG10 (paternally expressed 10)
- AGTRAP (angiotensin II receptor associated protein)
- PITHD1 (PITH domain containing 1)
- ZNF573 (zinc finger protein 573)
- TOR2A (torsin family 2 member A)
- SHOC2 (SHOC2 leucine rich repeat scaffold protein)
- SUCO (SUN domain containing ossification factor)
- DDI2 (DDI proteasomal shuttling factor 2)
- COASY (Coenzyme A synthase)
- WEE1 (WEE1 G2 checkpoint kinase)
- TMEM68 (transmembrane protein 68)
- CSRP2 (cysteine and glycine rich protein 2)
- SFXN4 (sideroflexin 4)
- MMS22L (MMS22 like, DNA repair protein)
- HLA-DRA (major histocompatibility complex, class II, DR alpha)
- FOXN2 (forkhead box N2)

Weak evidence from PAR-CLIP, PMID 24398324 (13):
SLC46A3, LRATD2, NEURL1B, HSPB8, ADD1, CHEK2, ARL5B, TSPYL1, TP53INP1, PLAGL2, GNG12, H3-3B, C6orf120

Weak evidence from PAR-CLIP, PMID 26701625 (10):
- VPS26B (VPS26 retromer complex component B)
- ZBTB37 (zinc finger and BTB domain containing 37)
- FRYL (FRY like transcription coactivator)
- RNF187 (ring finger protein 187)
- SEC16A (SEC16 homolog A, endoplasmic reticulum export factor)
- ATPAF1 (ATP synthase mitochondrial F1 complex assembly factor 1)
- GDF15 (growth differentiation factor 15)
- SLC16A1 (solute carrier family 16 member 1)
- WDTC1 (WD and tetratricopeptide repeats 1)
- RETREG2 (reticulophagy regulator family member 2)

Weak evidence from PAR-CLIP, PMID 27292025 (17):
- CCNT1 (cyclin T1)
- CREB5 (cAMP responsive element binding protein 5)
- DSC3 (desmocollin 3)
- FLCN (folliculin)
- GPI (glucose-6-phosphate isomerase)
- IFITM1 (interferon induced transmembrane protein 1)
- MACC1 (MET transcriptional regulator MACC1)
- MCRIP2 (MAPK regulated corepressor interacting protein 2)
- NUP93 (nucleoporin 93)
- PROSER3 (proline and serine rich 3)
- PRXL2B (peroxiredoxin like 2B)
- RABGAP1 (RAB GTPase activating protein 1)
- SDK2 (sidekick cell adhesion molecule 2)
- SFXN1 (sideroflexin 1)
- SSX2 (SSX family member 2)
- SSX2B (SSX family member 2B)
- TBC1D24 (TBC1 domain family member 24)

microRNA: hsa-miR-3681-3p
